A compound

Properties
- Formula: C11H14N2S
- Exact mass: 206.0878
- Mol weight: 206.31

Name of this compound: Pyrantel
KEGG compound C07409

Comment
- Same as: D08451

Cross-references
- CAS: 15686-83-6
- PubChem: 9613
- NIKKAJI: J15.629I
